Caption: Bile Acid Metabolism (Left Panel). (A) Under physiological conditions, most primary bile acids are reabsorbed via active transport to the enterohepatic circulation to be used by hepatocytes in the liver. When bacteria with BSH activity is reduced (B) or when dietary substrates are mismatched with microbial BSH capacity, (C) deconjugation of primary bile acids is impaired, limiting conversion to secondary bile acids and (D) reducing the secondary bile acid pool available for epithelial absorption. This reduction has several downstream effects, including: (E) decreased antagonism of the RORγt transcription factor due to lower levels of secondary bile acids (e.g., dehydrolithocholic acid, isolithocholic acid, allolithocholic acid), leading to (F) increased Th17 activation, neutrophil recruitment, and pro-inflammatory cytokine release; (G) diminished TGR5 activation, resulting in lower cAMP signaling and reduced inhibition of NF-κB–mediated inflammation; and (H) reduced levels of deconjugated bile acids, limiting intestinal FXR activation, leading to decreased expression of FGF19 (FGF15 in mice) and downregulation of genes involved in antimicrobial peptide production and tight junction maintenance. Processes E-H result in elevated conjugated primary bile acids, (I) increased intestinal permeability, increased LPS leakage into the systemic circulation, and a robust pro-inflammatory response driving GI and systemic inflammation. Tryptophan Metabolism (Right Panel). (A) Increased stress and immune signaling mediators such as IFN-γ, TNF-α, and LPS released from activated immune cells (e.g., helper T cells, macrophages, dendritic cells) stimulate IDO1 expression (B) in enterocytes and in antigen-presenting cells. Under homeostatic conditions, IDO1 is most prominently expressed in enterocytes throughout the small intestine, but highly inducible in response to inflammatory stimuli throughout the GI tract including the large intestine. When stimulated, IDO1 (C) preferentially shifts tryptophan to the kynurenine metabolism pathway. Byproducts of kynurenine metabolism including kynurenic acid (a small, polar anti-inflammatory metabolite) and quinolinic acid (a hydrophilic and less membrane-permeable excitotoxic NMDA receptor agonist), and the ratio of kynurenic acid to quinolinic acid is tightly regulated under physiologic conditions to prevent toxicity. With (D) increased inflammation and GI permeability, (E) quinolinic acid can exit immune and gut mucosa cells to the circulation, triggering (F) inflammation and (G) dysregulated gut-brain communication through vagal afferent signaling and (H) potentially resulting in neurotoxicity. Kynurenine pathway predominance also results in (I) decreased tryptophan metabolism through the indole pathway. Paired with (J) decreased abundance of bacteria with tryptophanase activity secondary to sleep and circadian disruption, leading to (K) decreased production of gut-derived indoles and their downstream signaling. Reduced activation of indole-responsive receptors increases intestinal permeability and promotes inflammation by downregulating key pathways, including (L) AhR (in epithelial cells and T cells) and PXR (in enterocytes and endothelial cells). These receptors help maintain the intestinal barrier by supporting mucus production, tight junction integrity, and by regulating inflammation and oxidative stress. A reduction in indoles and their derivatives also (M) diminishes activation of TRPA1 channels, leading to decreased calcium-dependent release of serotonin and peptide YY, which in turn impairs gut motility, secretion, and vagal gut–brain signaling. Collectively, these disruptions contribute to a (N) pro-inflammatory, hyperpermeable intestinal environment with downstream effects on systemic physiology. Decreased tryptophan metabolism (O) via the serotonin pathway also occurs secondary to increased kynurenine pathway activity, resulting in (P) a reduction in GI serotonin and (Q) reduced GI transit and increased intestinal permeability via decreased vagal afferent stimulation. Impaired vagal afferent serotonin signaling may alter central autonomic activity and pineal function, contributing (R) sleep disruption, increased anxiety and reduced cognition. Additionally, increased kynurenine pathway activity can deplete (S) GI and (T) central tryptophan availability, limiting melatonin synthesis and further affecting sleep.Abbreviations. AhR: Aryl hydrocarbon Receptor, BSH: Bile Salt Hydrolase, FGF19: Fibroblast Growth Factor 19, FXR: Farnesoid X Receptor, GI: Gastrointestinal, IDO1: Indoleamine 2,3-Dioxygenase 1, IFN-γ: Interferon gamma, IL: Interleukin, LPS: Lipopolysaccharide, NF‑κB: Nuclear Factor-κB, NMDA: N-methyl-D-aspartate, PXR: Pregnane X Receptor, TGR5: Takeda GPCR 5 (also called G-protein-coupled bile acid receptor 1), TNF-α: Tumor Necrosis Factor alpha, TPH1: Tryptophan Hydroxylase 1, TPH2: Tryptophan Hydroxylase 2, TRPA1: Transient Receptor Potential Ankyrin 1. Created in BioRender. Maki, K. (2025) https://BioRender.com/jg7yn5b
Paper: From Alpha Diversity to Zeitgebers: Functional Implications and Potential Mechanisms Linking the Gut Microbiome to Sleep and Circadian Disruption (Part II). Katherine A. Maki, et al. Neurosci Biobehav Rev. 2026 May;184(NA). PMC13046401, F9
Pathway figure: Dysregulation of Bile Acid and Tryptophan Metabolism from Sleep and Circadian Disruption
